MNXR177583: type I PtdIns-4,5-P2 4-Ptase

Reaction: 1-PHOSPHATIDYL-1D-MYO-INOSITOL-5-PHOSPHA + phosphate = PHOSPHATIDYL-MYO-INOSITOL-45-BISPHOSPHA + H2O
Mass and charge balanced.
Compounds:
- 1-PHOSPHATIDYL-1D-MYO-INOSITOL-5-PHOSPHA (MNXM453138; seedM:cpd21784), C11H15O16P2*2, charge -3, SMILES [*]C(=O)OC[C@H](COP(=O)([O-])O[C@H]1[C@H](O)[C@@H](OP(=O)([O-])[O-])[C@H](O)[C@@H](O)[C@H]1O)OC([*])=O
- phosphate (MNXM9; chebi:43474), HO4P, charge -2, SMILES [H]OP(=O)([O-])[O-]
- PHOSPHATIDYL-MYO-INOSITOL-45-BISPHOSPHA (MNXM600107; seedM:cpd27788), C11H14O19P3*2, charge -5, SMILES [*]C(=O)OC[C@H](COP(=O)([O-])O[C@@H]1[C@H](O)[C@H](O)[C@@H](OP(=O)([O-])[O-])[C@H](OP(=O)([O-])[O-])[C@H]1O)OC([*])=O
- H2O (WATER; mnx:WATER), H2O, charge 0, SMILES [H]O[H]
EC numbers: 3.1.3.78 (phosphatidylinositol-4,5-bisphosphate 4-phosphatase)

The same reaction in each source database:
- ModelSEED rxn25833 (type I PtdIns-4,5-P2 4-Ptase; 1-phosphatidyl-1D-myo-inositol-4,5-bisphosphate 4-phosphohydrolase; IpgD; PtdIns-4,5-P2 4-phosphatase type I; PtdIns-4,5-P2 4-phosphatase type II; RXN-9779.c; phosphatidylinositol-4,5-bisphosphate 4-phosphatase; phosphatidylinositol-4,5-bisphosphate 4-phosphatase I; phosphatidylinositol-4,5-bisphosphate 4-phosphatase II; type 1 4-phosphatase; type I phosphatidylinositol-4,5-bisphosphate 4-phosphatase; type II PtdIns-4,5-P2 4-Ptase): H2O + PHOSPHATIDYL-MYO-INOSITOL-45-BISPHOSPHA = Phosphate + 1-PHOSPHATIDYL-1D-MYO-INOSITOL-5-PHOSPHA
- ModelSEED rxn25834 (type I PtdIns-4,5-P2 4-Ptase; 1-phosphatidyl-1D-myo-inositol-4,5-bisphosphate 4-phosphohydrolase; IpgD; PtdIns-4,5-P2 4-phosphatase type I; PtdIns-4,5-P2 4-phosphatase type II; RXN-9779.l; phosphatidylinositol-4,5-bisphosphate 4-phosphatase; phosphatidylinositol-4,5-bisphosphate 4-phosphatase I; phosphatidylinositol-4,5-bisphosphate 4-phosphatase II; type 1 4-phosphatase; type I phosphatidylinositol-4,5-bisphosphate 4-phosphatase; type II PtdIns-4,5-P2 4-Ptase): H2O + PHOSPHATIDYL-MYO-INOSITOL-45-BISPHOSPHA = Phosphate + 1-PHOSPHATIDYL-1D-MYO-INOSITOL-5-PHOSPHA
- ModelSEED rxn25835 (type I PtdIns-4,5-P2 4-Ptase; 1-phosphatidyl-1D-myo-inositol-4,5-bisphosphate 4-phosphohydrolase; IpgD; PtdIns-4,5-P2 4-phosphatase type I; PtdIns-4,5-P2 4-phosphatase type II; RXN-9779.r; phosphatidylinositol-4,5-bisphosphate 4-phosphatase; phosphatidylinositol-4,5-bisphosphate 4-phosphatase I; phosphatidylinositol-4,5-bisphosphate 4-phosphatase II; type 1 4-phosphatase; type I phosphatidylinositol-4,5-bisphosphate 4-phosphatase; type II PtdIns-4,5-P2 4-Ptase): H2O + PHOSPHATIDYL-MYO-INOSITOL-45-BISPHOSPHA = Phosphate + 1-PHOSPHATIDYL-1D-MYO-INOSITOL-5-PHOSPHA
